# hsa-miR-8066

Organism: Homo sapiens
Source: miRTarBase
Content: experimentally tested microRNA to target interactions; genes are those of the organism named

Weak evidence from HITS-CLIP, PMID 19536157 (8):
- ADCYAP1 (adenylate cyclase activating polypeptide 1)
- CES4A (carboxylesterase 4A)
- CSTF2T (cleavage stimulation factor subunit 2 tau variant)
- MSMO1 (methylsterol monooxygenase 1)
- PDE3A (phosphodiesterase 3A)
- PPP1R2 (protein phosphatase 1 regulatory inhibitor subunit 2)
- SLC7A14 (solute carrier family 7 member 14)
- TNFAIP2 (TNF alpha induced protein 2)

Weak evidence from HITS-CLIP, PMID 23313552 (5):
COPB2 CTSS RFWD3 USP8 WDR83OS

Weak evidence from HITS-CLIP, PMID 23824327 (5):
BCL11B MTX3 POT1 SLC25A36 SMAD6

Weak evidence from HITS-CLIP, PMID 27418678 (1):
- NPAS3 (neuronal PAS domain protein 3)

Weak evidence from PAR-CLIP, HITS-CLIP, PMID 21572407 (1):
SV2B

Weak evidence from PAR-CLIP, PMID 20371350 (13):
- C17orf58 (chromosome 17 open reading frame 58)
- CCDC80 (coiled-coil domain containing 80)
- EFNB2 (ephrin B2)
- EIF5 (eukaryotic translation initiation factor 5)
- MOCS2 (molybdenum cofactor synthesis 2)
- NLGN4X (neuroligin 4 X-linked)
- NUP50 (nucleoporin 50)
- PAWR (pro-apoptotic WT1 regulator)
- POTED (POTE ankyrin domain family member D)
- PTAR1 (protein prenyltransferase alpha subunit repeat containing 1)
- RAPGEF2 (Rap guanine nucleotide exchange factor 2)
- SLC5A3 (solute carrier family 5 member 3)
- SRFBP1 (serum response factor binding protein 1)

Weak evidence from PAR-CLIP, PMID 21572407 (15):
AFG2A BTG3 CA8 CREBRF DDX52 FYRD1 GDNF KLF13 REEP3 RRAGC TMEM117 TXLNG UBXN2A UGT2B4 ZNF791

Weak evidence from PAR-CLIP, PMID 22012620 (3):
LRATD2 TRPS1 TXNL1

Weak evidence from PAR-CLIP, PMID 22100165 (4):
- TBC1D12 (TBC1 domain family member 12)
- RIMKLB (ribosomal modification protein rimK like family member B)
- LRRC58 (leucine rich repeat containing 58)
- ZNF99 (zinc finger protein 99)

Weak evidence from PAR-CLIP, PMID 23446348 (5):
- YY1 (YY1 transcription factor)
- PLEKHA6 (pleckstrin homology domain containing A6)
- PPWD1 (peptidylprolyl isomerase domain and WD repeat containing 1)
- SATB1 (SATB homeobox 1)
- CLEC2D (C-type lectin domain family 2 member D)

Weak evidence from PAR-CLIP, PMID 23592263 (25):
DDX3X, FXN, SPNS1, SMARCD1, PPTC7, TENT4A, CDC5L, ZBTB39, UBR7, IAH1, VMA21, ANKRD11, HOXA3, HIC2, ASAH2, TMBIM6, WBP2, SLC39A9, MTMR4, KIF3A, UGCG, BSCL2, IER2, STX6, CERS2

Weak evidence from PAR-CLIP, PMID 24398324 (7):
- SYPL1 (synaptophysin like 1)
- CCND1 (cyclin D1)
- TPD52L1 (TPD52 like 1)
- IGSF3 (immunoglobulin superfamily member 3)
- DNAJB9 (DnaJ heat shock protein family (Hsp40) member B9)
- CCNL1 (cyclin L1)
- LRIG2 (leucine rich repeats and immunoglobulin like domains 2)

Weak evidence from PAR-CLIP, PMID 26701625 (3):
DDR2 PPIB RASSF4

Weak evidence from PAR-CLIP, PMID 27292025 (3):
- CLDN12 (claudin 12)
- POLH (DNA polymerase eta)
- USP47 (ubiquitin specific peptidase 47)
